Isocarbophos: biotransformation pathway (enviPath, EAWAG-BBD)

Isocarbophos (O-2-isopropoxycarbonylphenyl O-methyl phosphoramidothioate) is a widely-used organophosphorous insecticide and acaricide. It persists in the environment and is moderately toxic, thus its biodegradation pathway is of interest ([http://www.ncbi.nlm.nih.gov/pubmed/19996699|Li et al., 2009]). Arthrobacter sp. scl-2 can use iscarbophos as its sole source of carbon and phosphorous for growth. The first step in the pathway is hydrolysis of the O-methyl phosphoramidothioate moietry by an organophosphorous hydrolase (Wang, J.F. et al., The degradation effects of a Pseudomonas hydrolase OPHC2 to organophosphorus insecticides. Phosphorus Sulfur Silicon Relat. Elem, 183:804-810, 2008) to produce isopropyl salicylate. The isopropyl ester is next hydrolyzed to produce salicylate, a common, readily degraded, bacterial metabolic intermediate ([http://www.ncbi.nlm.nih.gov/pubmed/19996699|Li et al., 2009]).